Possible Homo sapiens genes, matched automatically to the figure's text: TPH2, TPH1, DDC, AANAT, NAT1, NAT2, ASMT

Caption: The biosynthesis of N-acetyltryptamine from tryptophan by a pathway sharing enzymes with the melatonin pathway. TPH1, tryptophan hydroxylase-1; DDC, dopa decarboxylase; AANAT, arylalkylamine -acetyltransferase; NAT1, arylamine N-acetyltransferase 1; NAT2, arylamine N-acetyltransferase 2; ASMT, acetylserotonin O-methyltransferase; HIOMT, hydroxyindole-O-methyltransferase.
Paper: Daily Rhythm in Plasma N-Acetyltryptamine. Peter S. Backlund, et al. J Biol Rhythms. ;32(3):195-211. PMC5571864, Figure 1
Pathway figure: Daily Rhythm in Plasma N-Acetyltryptamine
